Transport, Outer Membrane Porin in Salmonella pan-reactome (part 2 of 2)
Subsystem of iYS1720, a genome-scale metabolic model of Salmonella pan-reactome. It holds 272 reactions and 12 genes.

136. Superoxide anion transport via diffusion (extracellular to periplasm) (O2Stex)
   Superoxide anion [extracellular space] ⇌ Superoxide anion [periplasm]
   Genes: PhoE or OmpF or OmpN or OmpC

137. Oxygen transport via diffusion (extracellular to periplasm) (O2tex)
   O2 [extracellular space] ⇌ O2 [periplasm]
   Genes: PhoE or OmpF or OmpN or OmpC

138. Octanoate transport via diffusion (extracellular to periplasm) (OCTAtex)
   Octanoate (n-C8:0) [extracellular space] ⇌ Octanoate (n-C8:0) [periplasm]
   Genes: PhoE or OmpF or OmpN or OmpC

139. Ornithine transport via diffusion (extracellular to periplasm) (ORNtex)
   Ornithine [extracellular space] ⇌ Ornithine [periplasm]
   Genes: PhoE or OmpF or OmpN or OmpC

140. Orotate transport via diffusion (extracellular to periplasm) (OROTtex)
   Orotate [extracellular space] ⇌ Orotate [periplasm]
   Genes: OmpN or OmpF or PhoE or OmpC

141. Oxaloacetate transport via diffusion extracellular to periplasm (OAAtex), EC 5.3.2.2
   Oxaloacetate [extracellular space] ⇌ Oxaloacetate [periplasm]
   Genes: OmpN or OmpF or PhoE or OmpC

142. Phenethylacetaldehyde transport via diffusion (extracellular to periplasm) (PACALDtex)
   Phenylacetaldehyde [extracellular space] ⇌ Phenylacetaldehyde [periplasm]
   Genes: PhoE or OmpF or OmpN or OmpC

143. Phenethylamine transport via diffusion (extracellular to periplasm) (PEAMNtex)
   Phenethylamine [extracellular space] ⇌ Phenethylamine [periplasm]
   Genes: PhoE or OmpF or OmpN or OmpC

144. L-phenylalanine transport via diffusion (extracellular to periplasm) (PHEtex)
   L-Phenylalanine [extracellular space] ⇌ L-Phenylalanine [periplasm]
   Genes: PhoE or OmpF or OmpN or OmpC

145. Phosphate transport via diffusion (extracellular to periplasm) (PItex)
   Phosphate [extracellular space] ⇌ Phosphate [periplasm]
   Genes: PhoE or OmpF or OmpN or OmpC

146. Pantothenate transport via diffusion (extracellular to periplasm) (PNTOtex)
   (R)-Pantothenate [extracellular space] ⇌ (R)-Pantothenate [periplasm]
   Genes: PhoE or OmpF or OmpN or OmpC

147. Propanal transport via diffusion (extracellular to periplasm) (PPALtex)
   Propanal [extracellular space] ⇌ Propanal [periplasm]
   Genes: PhoE or OmpF or OmpN or OmpC

148. Propionate transport via diffusion (PPAtex)
   Propionate (n-C3:0) [extracellular space] ⇌ Propionate (n-C3:0) [periplasm]
   Genes: OmpN or OmpF or OmpC or PhoE

149. 3-phenylpropionate transport via diffusion (extracellular to periplasm) (PPPNtex)
   Phenylpropanoate [extracellular space] ⇌ Phenylpropanoate [periplasm]
   Genes: PhoE or OmpF or OmpN or OmpC

150. Phosphonate transport via diffusion (extracellular to periplasm) (PPTtex)
   Phosphonate [extracellular space] ⇌ Phosphonate [periplasm]
   Genes: PhoE or OmpF or OmpN or OmpC

151. L-Prolinylglycine transport via diffusion (extracellular to periplasm) (PROGLYtex)
   L-Prolinylglycine [extracellular space] ⇌ L-Prolinylglycine [periplasm]
   Genes: PhoE or OmpF or OmpN or OmpC

152. L-proline transport via diffusion (extracellular to periplasm) (PROtex)
   L-Proline [extracellular space] ⇌ L-Proline [periplasm]
   Genes: PhoE or OmpF or OmpN or OmpC

153. Psicoselysine transporter via diffusion (extracellular) (PSCLYStex)
   Psicoselysine [extracellular space] ⇌ Psicoselysine [periplasm]
   Genes: OmpC or OmpN or PhoE or OmpF

154. Phospho-L-serine transport via diffusion (extracellular to periplasm) (PSERtex)
   O-Phospho-L-serine [extracellular space] ⇌ O-Phospho-L-serine [periplasm]
   Genes: PhoE or OmpF or OmpN or OmpC

155. Putrescine transport via diffusion (extracellular to periplasm) (PTRCtex)
   Putrescine [extracellular space] ⇌ Putrescine [periplasm]
   Genes: PhoE or OmpF or OmpN or OmpC

156. Pyruvate transport via diffusion (extracellular to periplasm) (PYRtex)
   Pyruvate [extracellular space] ⇌ Pyruvate [periplasm]
   Genes: PhoE or OmpF or OmpN or OmpC

157. Ribose 5-phosphate transport via diffusion (extracellular to periplasm) (R5Ptex)
   Alpha-D-Ribose 5-phosphate [extracellular space] ⇌ Alpha-D-Ribose 5-phosphate [periplasm]
   Genes: PhoE or OmpF or OmpN or OmpC

158. Ribose transport via diffusion (extracellular to periplasm) (RIBtex)
   D-Ribose [extracellular space] ⇌ D-Ribose [periplasm]
   Genes: PhoE or OmpF or OmpN or OmpC

159. L-rhamnose transport via diffusion (extracellular to periplasm) (RMNtex)
   L-Rhamnose [extracellular space] ⇌ L-Rhamnose [periplasm]
   Genes: PhoE or OmpF or OmpN or OmpC

160. D-sorbitol transport via diffusion (extracellular to periplasm) (SBTtex)
   D-Sorbitol [extracellular space] ⇌ D-Sorbitol [periplasm]
   Genes: PhoE or OmpF or OmpN or OmpC

161. L-serine transport via diffusion (extracellular to periplasm) (SERtex)
   L-Serine [extracellular space] ⇌ L-Serine [periplasm]
   Genes: PhoE or OmpF or OmpN or OmpC

162. Shikimate transport via diffusion (extracellular to periplasm) (SKMtex)
   Shikimate [extracellular space] ⇌ Shikimate [periplasm]
   Genes: PhoE or OmpF or OmpN or OmpC

163. SO2 transport via diffusion (extracellular to periplasm) (SO2tex)
   Sulfur dioxide [extracellular space] ⇌ Sulfur dioxide [periplasm]
   Genes: PhoE or OmpF or OmpN or OmpC

164. Sulfite transport via diffusion (extracellular to periplasm) (SO3tex)
   Sulfite [extracellular space] ⇌ Sulfite [periplasm]
   Genes: OmpN or OmpC or PhoE or OmpF

165. Sulfate transport via diffusion (extracellular to periplasm) (SO4tex)
   Sulfate [extracellular space] ⇌ Sulfate [periplasm]
   Genes: PhoE or OmpF or OmpN or OmpC

166. Spermidine transport via diffusion (extracellular to periplasm) (SPMDtex)
   Spermidine [extracellular space] ⇌ Spermidine [periplasm]
   Genes: PhoE or OmpF or OmpN or OmpC

167. Succinate transport via diffusion (extracellular to periplasm) (SUCCtex)
   Succinate [extracellular space] ⇌ Succinate [periplasm]
   Genes: PhoE or OmpF or OmpN or OmpC

168. Sucrose transport transport via diffusion (extracellular to periplasm) (SUCRtex)
   Sucrose [extracellular space] ⇌ Sucrose [periplasm]
   Genes: PhoE or OmpF or OmpN or OmpC

169. Sulfoaceate transport via diffusion (extracellular to periplasm) (SULFACtex)
   Sulfoacetate [extracellular space] ⇌ Sulfoacetate [periplasm]
   Genes: PhoE or OmpF or OmpN or OmpC

170. Tartrate transport via diffusion (extracellular to periplasm) (TARTRtex)
   L-tartrate [extracellular space] ⇌ L-tartrate [periplasm]
   Genes: PhoE or OmpF or OmpN or OmpC

171. Taurine transport via diffusion (extracellular to periplasm) (TAURtex)
   Taurine [extracellular space] ⇌ Taurine [periplasm]
   Genes: PhoE or OmpF or OmpN or OmpC

172. Thiocyanate transport via diffusion (extracellular to periplasm) (TCYNTtex)
   Thiocyanate [extracellular space] ⇌ Thiocyanate [periplasm]
   Genes: PhoE or OmpF or OmpN or OmpC

173. Thymidine transport via diffusion (extracellular to periplasm) (THMDtex)
   Thymidine [extracellular space] ⇌ Thymidine [periplasm]
   Genes: PhoE or OmpF or OmpN or OmpC

174. Thiamine transport via diffusion (extracellular to periplasm) (THMtex)
   Thiamin [extracellular space] ⇌ Thiamin [periplasm]
   Genes: PhoE or OmpF or OmpN or OmpC

175. Phospho-L-threonine transport via diffusion (extracellular to periplasm) (THRPtex)
   L-Threonine O-3-phosphate [extracellular space] ⇌ L-Threonine O-3-phosphate [periplasm]
   Genes: PhoE or OmpF or OmpN or OmpC

176. L-threonine transport via diffusion (extracellular to periplasm) (THRtex)
   L-Threonine [extracellular space] ⇌ L-Threonine [periplasm]
   Genes: PhoE or OmpF or OmpN or OmpC

177. Thymine transport via diffusion (extracellular to periplasm) (THYMtex)
   Thymine [extracellular space] ⇌ Thymine [periplasm]
   Genes: OmpN or OmpC or PhoE or OmpF

178. Trimethylamine N-oxide transport via diffusion (extracellular to periplasm) (TMAOtex)
   Trimethylamine N-oxide [extracellular space] ⇌ Trimethylamine N-oxide [periplasm]
   Genes: PhoE or OmpF or OmpN or OmpC

179. Trimethylamine transport via diffusion (extracellular to periplasm) (TMAtex)
   Trimethylamine [extracellular space] ⇌ Trimethylamine [periplasm]
   Genes: PhoE or OmpF or OmpN or OmpC

180. Trehalose transport via diffusion (extracellular to periplasm) (TREtex)
   Trehalose [extracellular space] ⇌ Trehalose [periplasm]
   Genes: PhoE or OmpF or OmpN or OmpC

181. L-tryptophan transport via diffusion (extracellular to periplasm) (TRPtex)
   L-Tryptophan [extracellular space] ⇌ L-Tryptophan [periplasm]
   Genes: PhoE or OmpF or OmpN or OmpC

182. Thiosulfate transport via diffusion (extracellular to periplasm) (TSULtex)
   Thiosulfate [extracellular space] ⇌ Thiosulfate [periplasm]
   Genes: PhoE or OmpF or OmpN or OmpC

183. Tungstate transport via diffusion (extracellular to periplasm) (TUNGStex)
   Tungstate [extracellular space] ⇌ Tungstate [periplasm]
   Genes: OmpC or OmpN or PhoE or OmpF

184. Tyramine transport via diffusion (extracellular to periplasm) (TYMtex)
   Tyramine [extracellular space] ⇌ Tyramine [periplasm]
   Genes: PhoE or OmpF or OmpN or OmpC

185. Phopho-L-tyrosine transport via diffusion (extracellular to periplasm) (TYRPtex)
   Phosphotyrosine [extracellular space] ⇌ Phosphotyrosine [periplasm]
   Genes: PhoE or OmpF or OmpN or OmpC

186. L-tyrosine transport via diffusion (extracellular to periplasm) (TYRtex)
   L-Tyrosine [extracellular space] ⇌ L-Tyrosine [periplasm]
   Genes: PhoE or OmpF or OmpN or OmpC

187. UDP-N-acetyl-D-glucosamine transport via diffusion (extracellular to periplasm) (UACGAMtex)
   UDP-N-acetyl-D-glucosamine [extracellular space] ⇌ UDP-N-acetyl-D-glucosamine [periplasm]
   Genes: PhoE or OmpF or OmpN or OmpC

188. UDP-N-acetyl-D-galactosamine transport via diffusion (extracellular to periplasm) (UDPACGALtex)
   UDP-N-acetyl-D-galactosamine [extracellular space] ⇌ UDP-N-acetyl-D-galactosamine [periplasm]
   Genes: PhoE or OmpF or OmpN or OmpC

189. UDPgalactose transport via diffusion (extracellular to periplasm) (UDPGALtex)
   UDPgalactose [extracellular space] ⇌ UDPgalactose [periplasm]
   Genes: PhoE or OmpF or OmpN or OmpC

190. UDP-D-glucuronate transport via diffusion (extracellular to periplasm) (UDPGLCURtex)
   UDP-D-glucuronate [extracellular space] ⇌ UDP-D-glucuronate [periplasm]
   Genes: PhoE or OmpF or OmpN or OmpC

191. UDPglucose transport via diffusion (extracellular to periplasm) (UDPGtex)
   UDPglucose [extracellular space] ⇌ UDPglucose [periplasm]
   Genes: PhoE or OmpF or OmpN or OmpC

192. UMP transport via diffusion (extracellular to periplasm) (UMPtex)
   UMP [extracellular space] ⇌ UMP [periplasm]
   Genes: OmpF or OmpN or OmpC or PhoE

193. Uracil transport via diffusion (extracellular to periplasm) (URAtex)
   Uracil [extracellular space] ⇌ Uracil [periplasm]
   Genes: PhoE or OmpF or OmpN or OmpC

194. Urea transport via diffusion (extracellular to periplasm) (UREAtex)
   Urea [extracellular space] ⇌ Urea [periplasm]
   Genes: PhoE or OmpF or OmpN or OmpC

195. L-valine transport via diffusion (extracellular to periplasm) (VALtex)
   L-Valine [extracellular space] ⇌ L-Valine [periplasm]
   Genes: PhoE or OmpF or OmpN or OmpC

196. Xanthine transport via diffusion (extracellular to periplasm) (XANtex)
   Xanthine [extracellular space] ⇌ Xanthine [periplasm]
   Genes: PhoE or OmpF or OmpN or OmpC

197. XMP transport via diffusion (extracellular to periplasm) (XMPtex)
   Xanthosine 5'-phosphate [extracellular space] ⇌ Xanthosine 5'-phosphate [periplasm]
   Genes: PhoE or OmpF or OmpN or OmpC

198. Xanthosine transport via diffusion (extracellular to periplasm) (XTSNtex)
   Xanthosine [extracellular space] ⇌ Xanthosine [periplasm]
   Genes: PhoE or OmpF or OmpN or OmpC

199. L-xylulose transport via diffusion (extracellular to periplasm) (XYLUtex)
   L-Xylulose [extracellular space] ⇌ L-Xylulose [periplasm]
   Genes: PhoE or OmpF or OmpN or OmpC

200. D-xylose transport via diffusion (extracellular to periplasm) (XYLtex)
   D-Xylose [extracellular space] ⇌ D-Xylose [periplasm]
   Genes: PhoE or OmpF or OmpN or OmpC

201. Zinc (Zn+2) transport via diffusion (extracellular to periplasm) (Zn2tex)
   Zinc [extracellular space] ⇌ Zinc [periplasm]
   Genes: PhoE or OmpF or OmpN or OmpC

202. AEP transport via diffusion extracellular to periplasm (AEPtex)
   2-Aminoethylphosphonate [extracellular space] ⇌ 2-Aminoethylphosphonate [periplasm]
   Genes: PhoE or OmpF or OmpN or OmpC

203. 4 hydroxyphenylacetate transport via diffusion extracellular to periplasm (4hoxpactex)
   4 Hydroxyphenylacetic acid C8H8O3 [extracellular space] ⇌ 4 Hydroxyphenylacetic acid C8H8O3 [periplasm]
   Genes: PhoE or OmpF or OmpN or OmpC

204. Residual atoms of reaction DMBZIDSYN transport via diffusion extracellular to periplasm (REMNANT1tex)
   Residual-atoms-of-reaction-DMBZIDSYN [extracellular space] ⇌ Residual-atoms-of-reaction-DMBZIDSYN [periplasm]
   Genes: PhoE or OmpF or OmpN or OmpC

205. Salmochelin SX via diffusion extracellular to periplasm (SALCHSXtex)
   Salmochelin-SX [extracellular space] ⇌ Salmochelin-SX [periplasm]
   Genes: PhoE or OmpF or OmpN or OmpC

206. D Tagatose transport via diffusion extracellular to periplasm (TAGtex)
   D-Tagatose [extracellular space] ⇌ D-Tagatose [periplasm]
   Genes: PhoE or OmpF or OmpN or OmpC

207. Aminoimidazole riboside transport via diffusion extracellular to periplasm (AIRStex)
   Aminoimidazole-riboside [extracellular space] ⇌ Aminoimidazole-riboside [periplasm]
   Genes: PhoE or OmpF or OmpN or OmpC

208. Phosphoenolpyruvate transport via diffusion extracellular to periplasm (PEPtex)
   Phosphoenolpyruvate [extracellular space] ⇌ Phosphoenolpyruvate [periplasm]
   Genes: PhoE or OmpF or OmpN or OmpC

209. D Glycerate 2 phosphate transport via diffusion extracellular to periplasm (2PGtex)
   D-Glycerate 2-phosphate [extracellular space] ⇌ D-Glycerate 2-phosphate [periplasm]
   Genes: PhoE or OmpF or OmpN or OmpC

210. 3 Phospho D glycerate transport via diffusion extracellular to periplasm (3PGtex)
   3-Phospho-D-glycerate [extracellular space] ⇌ 3-Phospho-D-glycerate [periplasm]
   Genes: PhoE or OmpF or OmpN or OmpC

211. Tetrathionate transport via diffusion extracellular to periplasm (TETtex)
   Tetrathionate [extracellular space] ⇌ Tetrathionate [periplasm]
   Genes: PhoE or OmpF or OmpN or OmpC

212. Formamide transport via diffusion extracellular to periplasm (FOAMtex)
   Formamide [extracellular space] ⇌ Formamide [periplasm]
   Genes: PhoE or OmpF or OmpN or OmpC

213. D-tartrate transport via diffusion (extracellular to periplasm) (TARTRDtex)
   D-tartrate [extracellular space] ⇌ D-tartrate [periplasm]
   Genes: PhoE or OmpF or OmpN or OmpC

214. Ferrioxamine G transport via diffusion extracellular to periplasm (FEROXGtex)
   Ferrioxamine-G [extracellular space] ⇌ Ferrioxamine-G [periplasm]
   Genes: PhoE or OmpF or OmpN or OmpC

215. Ferrioxamine E transport via diffusion extracellular to periplasm (FEROXEtex)
   Ferrioxamine-E [extracellular space] ⇌ Ferrioxamine-E [periplasm]
   Genes: PhoE or OmpF or OmpN or OmpC

216. Ferrioxamine B transport via diffusion extracellular to periplasm (FEROXBtex)
   Ferrioxamine-B [extracellular space] ⇌ Ferrioxamine-B [periplasm]
   Genes: PhoE or OmpF or OmpN or OmpC

217. Deoxyribose transport via diffusion extracellular to periplasm (DRIBtex)
   Deoxyribose [extracellular space] ⇌ Deoxyribose [periplasm]
   Genes: PhoE or OmpF or OmpN or OmpC

218. Pyridoxal transport via diffusion (extracellular) (PYDXtex)
   Pyridoxal [extracellular space] → Pyridoxal [periplasm]

219. Pyridoxine transport via diffusion (extracellular) (PYDXNtex)
   Pyridoxine [extracellular space] → Pyridoxine [periplasm]

220. Pyridoxamine transport via diffusion (extracellular) (PYDAMtex)
   Pyridoxamine [extracellular space] → Pyridoxamine [periplasm]
   Genes: PhoE or OmpF or OmpN or OmpC

221. 2-3-Dihydroxybenzoate transport via diffusion extracellular to periplasm (23dhbtex)
   2,3-Dihydroxybenzoate [extracellular space] ⇌ 2,3-Dihydroxybenzoate [periplasm]
   Genes: PhoE or OmpF or OmpN or OmpC

222. Dihydroxyphenylacetaldehyde transport via diffusion (extracellular to periplasm) (34dhpactex)
   3,4-Dihydroxyphenylacetaldehyde [extracellular space] ⇌ 3,4-Dihydroxyphenylacetaldehyde [periplasm]
   Genes: PhoE or OmpF or OmpN or OmpC

223. 3AMP transport via diffusion (extracellular to periplasm) (3AMPtex)
   3 AMP [extracellular space] ⇌ 3 AMP [periplasm]
   Genes: PhoE or OmpF or OmpN or OmpC

224. 3CMP transport via diffusion (extracellular to periplasm) (3CMPtex)
   3 CMP [extracellular space] ⇌ 3 CMP [periplasm]
   Genes: PhoE or OmpF or OmpN or OmpC

225. 3GMP transport via diffusion (extracellular to periplasm) (3GMPtex)
   Guanosine 3 phosphate [extracellular space] ⇌ Guanosine 3 phosphate [periplasm]
   Genes: PhoE or OmpN or OmpC or OmpF

226. Agmatine transport via diffusion (extracellular to periplasm) (AGMtex)
   Agmatine [extracellular space] ⇌ Agmatine [periplasm]
   Genes: PhoE or OmpF or OmpN or OmpC

227. Alpha-ketoglutarate transport via diffusion (extracellular to periplasm) (AKGtex)
   2-Oxoglutarate [extracellular space] ⇌ 2-Oxoglutarate [periplasm]
   Genes: PhoE or OmpF or OmpN or OmpC

228. D-alanyl-D-alanine (DalaDala) transport via diffusion (extracellular to periplasm) (ALAALAtex)
   D-Alanyl-D-alanine [extracellular space] ⇌ D-Alanyl-D-alanine [periplasm]
   Genes: PhoE or OmpF or OmpN or OmpC

229. L-alanine transport via diffusion (extracellular to periplasm) (ALAtex)
   L-Alanine [extracellular space] ⇌ L-Alanine [periplasm]
   Genes: PhoE or OmpF or OmpN or OmpC

230. Allantoin transport via diffusion (extracellular to periplasm) (ALLTNtex)
   Allantoin [extracellular space] ⇌ Allantoin [periplasm]
   Genes: PhoE or OmpF or OmpN or OmpC

231. Allose transport via diffusion (extracellular to periplasm) (ALLtex)
   D-Allose [extracellular space] ⇌ D-Allose [periplasm]
   Genes: PhoE or OmpF or OmpN or OmpC

232. AMP transport via diffusion (extracellular to periplasm) (AMPtex)
   AMP [extracellular space] ⇌ AMP [periplasm]
   Genes: OmpF or OmpN or OmpC or PhoE

233. GlcNAc-anhMurNAc transport via diffusion (extracellular to periplasm) (ANHGMtex)
   N-Acetyl-D-glucosamine(anhydrous)N-Acetylmuramic acid [extracellular space] ⇌ N-Acetyl-D-glucosamine(anhydrous)N-Acetylmuramic acid [periplasm]
   Genes: PhoE or OmpF or OmpN or OmpC

234. L-arabinose transport via diffusion (extracellular to periplasm) (ARBtex)
   L-Arabinose [extracellular space] ⇌ L-Arabinose [periplasm]
   Genes: PhoE or OmpF or OmpN or OmpC

235. L-arginine transport via diffusion (extracellular to periplasm) (ARGtex)
   L-Arginine [extracellular space] ⇌ L-Arginine [periplasm]
   Genes: PhoE or OmpF or OmpN or OmpC

236. L-ascorbate transport via diffusion (extracellular to periplasm) (ASCBtex)
   L-Ascorbate [extracellular space] ⇌ L-Ascorbate [periplasm]
   Genes: PhoE or OmpF or OmpN or OmpC

237. L-asparagine transport via diffusion (extracellular to periplasm) (ASNtex)
   L-Asparagine [extracellular space] ⇌ L-Asparagine [periplasm]
   Genes: PhoE or OmpF or OmpN or OmpC

238. Arsenite transport via diffusion (extracellular to periplasm) (ASO3tex)
   Arsenite [extracellular space] ⇌ Arsenite [periplasm]
   Genes: PhoE or OmpF or OmpN or OmpC

239. Copper (Cu+2) transport via diffusion (extracellular to periplasm) (CU2tex)
   Copper [extracellular space] ⇌ Copper [periplasm]
   Genes: OmpC or PhoE or OmpF or OmpN

240. Copper (Cu+1) transport via diffusion (extracellular to periplasm) (CUtex)
   Cu+ [extracellular space] ⇌ Cu+ [periplasm]
   Genes: PhoE or OmpF or OmpN or OmpC

241. Cyanide transport via diffusion (extracellular to periplasm) (CYANtex)
   Hydrogen cyanide [extracellular space] ⇌ Hydrogen cyanide [periplasm]
   Genes: PhoE or OmpF or OmpN or OmpC

242. Cyanate transport via diffusion (extracellular to periplasm) (CYNTtex)
   Cyanate [extracellular space] ⇌ Cyanate [periplasm]
   Genes: PhoE or OmpF or OmpN or OmpC

243. D-cysteine transport via diffusion (extracellular to periplasm) (CYSDtex)
   D-Cysteine [extracellular space] ⇌ D-Cysteine [periplasm]
   Genes: PhoE or OmpF or OmpN or OmpC

244. L-cysteine transport via diffusion (extracellular to periplasm) (CYStex)
   L-Cysteine [extracellular space] ⇌ L-Cysteine [periplasm]
   Genes: PhoE or OmpF or OmpN or OmpC

245. L cystine transport via diffusion extracellular to periplasm (CYSItex)
   L Cystine [extracellular space] ⇌ L Cystine [periplasm]
   Genes: PhoE or OmpF or OmpN or OmpC

246. Cytidine transport via diffusion (extracellular to periplasm) (CYTDtex)
   Cytidine [extracellular space] ⇌ Cytidine [periplasm]
   Genes: PhoE or OmpF or OmpN or OmpC

247. D-Alanine transport via diffusion (extracellular to periplasm) (DALAtex)
   D-Alanine [extracellular space] ⇌ D-Alanine [periplasm]
   Genes: PhoE or OmpF or OmpN or OmpC

248. DAMP transport via diffusion (extracellular to periplasm) (DAMPtex)
   DAMP [extracellular space] ⇌ DAMP [periplasm]
   Genes: PhoE or OmpF or OmpN or OmpC

249. 1,5-Diaminopentane transport via diffusion (extracellular to periplasm) (DAPtex)
   1,5-Diaminopentane [extracellular space] ⇌ 1,5-Diaminopentane [periplasm]
   Genes: PhoE or OmpF or OmpN or OmpC

250. Decanoate transport via diffusion (extracellular to periplasm) (DCAtex)
   Decanoate (n-C10:0) [extracellular space] ⇌ Decanoate (n-C10:0) [periplasm]
   Genes: PhoE or OmpF or OmpN or OmpC

251. DCMP transport via diffusion (extracellular to periplasm) (DCMPtex)
   DCMP [extracellular space] ⇌ DCMP [periplasm]
   Genes: PhoE or OmpF or OmpN or OmpC

252. D-serine transport via diffusion (extracellular to periplasm) (DSERtex)
   D-Serine [extracellular space] ⇌ D-Serine [periplasm]
   Genes: PhoE or OmpF or OmpN or OmpC

253. DTMP transport via diffusion (extracellular to periplasm) (DTMPtex)
   DTMP [extracellular space] ⇌ DTMP [periplasm]
   Genes: PhoE or OmpF or OmpN or OmpC

254. DUMP transport via diffusion (extracellular to periplasm) (DUMPtex)
   DUMP [extracellular space] ⇌ DUMP [periplasm]
   Genes: PhoE or OmpF or OmpN or OmpC

255. D-lactate transport via diffusion (extracellular to periplasm) (D_LACtex)
   D-Lactate [extracellular space] ⇌ D-Lactate [periplasm]
   Genes: PhoE or OmpF or OmpN or OmpC

256. Fructose 6-phosphate transport via diffusion (extracellular to periplasm) (F6Ptex)
   D-Fructose 6-phosphate [extracellular space] ⇌ D-Fructose 6-phosphate [periplasm]
   Genes: PhoE or OmpF or OmpN or OmpC

257. Formate transport via diffusion (extracellular to periplasm) (FORtex)
   Formate [extracellular space] ⇌ Formate [periplasm]
   Genes: PhoE or OmpF or OmpN or OmpC

258. Fructoselysine transporter via diffusion (extracellular) (FRULYStex)
   Fructoselysine [extracellular space] ⇌ Fructoselysine [periplasm]
   Genes: PhoE or OmpF or OmpN or OmpC

259. D-fructuronate transport via diffusion (extracellular) (FRUURtex)
   D-Fructuronate [extracellular space] ⇌ D-Fructuronate [periplasm]
   Genes: PhoE or OmpF or OmpN or OmpC

260. D-fructose transport via diffusion (extracellular to periplasm) (FRUtex)
   D-Fructose [extracellular space] ⇌ D-Fructose [periplasm]
   Genes: PhoE or OmpF or OmpN or OmpC

261. L-fucose transport via diffusion (extracellular to periplasm) (FUCtex)
   L-Fucose [extracellular space] ⇌ L-Fucose [periplasm]
   Genes: PhoE or OmpF or OmpN or OmpC

262. Fumarate transport via diffusion (extracellular to periplasm) (FUMtex)
   Fumarate [extracellular space] ⇌ Fumarate [periplasm]
   Genes: PhoE or OmpF or OmpN or OmpC

263. D-glucose 1-phosphate transport via diffusion (G1Ptex)
   D-Glucose 1-phosphate [extracellular space] ⇌ D-Glucose 1-phosphate [periplasm]
   Genes: PhoE or OmpF or OmpN or OmpC

264. Glycero-3-phosphocholine transport via diffusion (extracellular to periplasm) (G3PCtex)
   Sn-Glycero-3-phosphocholine [extracellular space] ⇌ Sn-Glycero-3-phosphocholine [periplasm]
   Genes: PhoE or OmpF or OmpN or OmpC

265. (R)-Propane-1,2-diol transport via diffusion (extracellular to periplasm) (12PPDRtex)
   (R)-Propane-1,2-diol [extracellular space] ⇌ (R)-Propane-1,2-diol [periplasm]
   Genes: PhoE or OmpF or OmpN or OmpC

266. (S)-Propane-1,2-diol transport via diffusion (extracellular to periplasm) (12PPDStex)
   (S)-Propane-1,2-diol [extracellular space] ⇌ (S)-Propane-1,2-diol [periplasm]
   Genes: PhoE or OmpF or OmpN or OmpC

267. 23cAMP transport via diffusion (extracellular to periplasm) (23CAMPtex)
   2',3'-Cyclic AMP [extracellular space] ⇌ 2',3'-Cyclic AMP [periplasm]
   Genes: PhoE or OmpF or OmpN or OmpC

268. 23cCMP transport via diffusion (extracellular to periplasm) (23CCMPtex)
   2',3'-Cyclic CMP [extracellular space] ⇌ 2',3'-Cyclic CMP [periplasm]
   Genes: PhoE or OmpF or OmpN or OmpC

269. 23cGMP transport via diffusion (extracellular to periplasm) (23CGMPtex)
   2',3'-Cyclic GMP [extracellular space] ⇌ 2',3'-Cyclic GMP [periplasm]
   Genes: PhoE or OmpF or OmpN or OmpC

270. 23cUMP transport via diffusion (extracellular to periplasm) (23CUMPtex)
   2',3'-Cyclic UMP [extracellular space] ⇌ 2',3'-Cyclic UMP [periplasm]
   Genes: PhoE or OmpF or OmpN or OmpC

271. 2,3-diaminopropionate transport via diffusion (23DAPPAtex)
   2,3-diaminopropionate [extracellular space] ⇌ 2,3-diaminopropionate [periplasm]
   Genes: PhoE or OmpF or OmpN or OmpC

272. Meso-2,6-Diaminoheptanedioate transport via diffusion (extracellular to periplasm) (26DAHtex)
   Meso-2,6-Diaminoheptanedioate [extracellular space] ⇌ Meso-2,6-Diaminoheptanedioate [periplasm]
   Genes: PhoE or OmpF or OmpN or OmpC